Reaction class: C1y-C1y:N1y+*-*+O1a:C1x+C5x-C1x+C5x; C1y-C1z:*-N1y:C1z+N1y+N1y-C1z+N1x+N1y; N1x-N1y:*-C1z:C2y+C5x-C2y+C5x; N1y-N1x:C1y-*:C1y+C5x-C1z+C5x
KEGG reaction class RC03546 (atom-type changes at the reaction centre, the different atoms and the matched atoms)

Substrate-product pairs:
- Roquefortine F / Neoxaline

Reactions:
- Roquefortine F + [Reduced NADPH---hemoprotein reductase] + Oxygen <=> Neoxaline + [Oxidized NADPH---hemoprotein reductase] + H2O (R12448)
